EC 1.14.12.23: nitroarene dioxygenase (BRENDA)
Synonyms: 2-chloronitrobenzene dioxygenase, 2NTDO, cnbA, cnbAa, cnbAb, cnbAc, cnbAd, MntAa, MntAb, MntAc, MntAd, naphthalene dioxygenase, nbzAa, nbzAb, nbzAc, nbzAd
KEGG pathways: Aminobenzoate degradation; Microbial metabolism in diverse environments; Naphthalene degradation
MetaCyc pathways: 1-chloro-2-nitrobenzene degradation; 2,6-dinitrotoluene degradation; 2-nitrotoluene degradation; naphthalene degradation (aerobic); nitrobenzene degradation II
BRENDA pathways: phenol degradation

Protein:
- Acidovorax sp., Acidovorax sp. JS42, Pseudomonas sp., Ralstonia sp., Ralstonia sp. U2, Rhodococcus sp. ZWL3NT, Diaphorobacter sp. JS3050, Diaphorobacter sp. JS3051 [Parales 2005, Mahan 2015, Parales 1998, Keenan 2005, Gao 2020, Gao 2021, Li 2021]
- cnbAa (F4Y9I5), cnbAb (F4Y9I4), cnbAc (F4Y9J0), cnbAd (F4Y9J1) (F4Y9I5 i.e. ferredoxin reductase cnbAa, F4Y9I4 i.e. ferredoxin cnbAb, F4Y9J0 i.e. 2-chloronitrobenzene dioxygenase alpha subunit cnbAc, F4Y9J1 i.e. 2-chloronitrobenzene dioxygenase beta subunit cnbAd); Pseudomonas stutzeri ZWLR2-1 [Liu 2011]
- M9PTH9, M9PW10, M9PSS0, M9PV03 (M9PTH9 i.e. ferredoxin reductase subunit MntAa, M9PW10 i.e. oxygenase alpha subunit MntAc, M9PSS0 i.e. ferredoxin subunit MntAb, M9PV03 i.e. oxygenase beta subunit MntAd); Diaphorobacter sp. DS2 [Singh 2014]
- nbzAa (P95561), nbzAb (Q8RTL5), nbzAc (Q8RTL4), nbzAd (Q8RTL3) (P95561 i.e.subunit nbzAa, reductase NBDR, Q8RTL5 i.e. ferredoxin, subunit nbzAb, Q8RTL4 i.e. oxygenase alpha-subunit nbzAc, NBDO, Q8RTL3 i.e. oxygenase beta-subunit nbzAd, NBDO); Comamonas sp. [Lessner 2002]
- nbzAc (Q8RTL4) (oxygenase alpha-subunit); Comamonas sp. [Ju 2006]
- nbzAd (Q8RTL3) (beta-subunit of oxidase); Comamonas sp., Comamonas sp. JS7650 [Friemann 2005]

Substrates and products:
- a nitro-substituted position is generally the preferred, but not exclusive, oxidation site. All of the nitrotoluene and dinitrotoluene isomers tested are transformed. Oxidation at the 3,4 position of the ring, with respect to the methyl substituent, appears to be favored. The nitro substituent appears to contribute significantly to specificity; Comamonas sp. [Lessner 2002]
- all three mononitrotoluene isomers serve as substrates for 2-nitrotoluene dioxygenase, but strain JS42 is unable to grow on 3- or 4-nitrotoluene; Acidovorax sp., Acidovorax sp. JS42 [Mahan 2015]
- no activity with 2,4-dichloronitrobenzene, 4-nitrotoluene, 4-dichloronitrobenzene, and nitrobenzene; Diaphorobacter sp. JS3051 [Li 2021]
- no activity with 4-nitrotoluene and 4-chloronitrobenzene; Rhodococcus sp. ZWL3NT [Gao 2020]
- no substrate: 2,4-dinitrotoluene; Pseudomonas sp. [Parales 1998]
- wild-type enzyme catalyzes dioxygenation of naphthalen, reaction of EC 1.14.12.12; Ralstonia sp., Ralstonia sp. U2 [Keenan 2005]
- 1,3-dinitrobenzene + NADH + O2 -> 4-nitrocatechol + nitrite + NAD+ (product: 100% yield. 89% of the activity with ntrobenzene); Comamonas sp. [Lessner 2002]
- 2,3-dichloronitrobenzene + NADH + O2 -> 3,4-dichlorocatechol + nitrite + NAD+ (highest activity); Diaphorobacter sp. JS3051 [Li 2021]
- 2,3-dinitrotoluene + NADH + O2 -> 4-methyl-3-nitrocatechol + nitrite + NAD+ (no substrate for wild-type, but substrate of mutant F350T); Ralstonia sp., Ralstonia sp. U2 [Keenan 2005]
- 2,4-dinitrotoluene + NADH + O2 -> 4-methyl-5-nitrocatechol + nitrite + NAD+ (product: products are 4-methyl-5-nitrocatechol + 25% 4-methyl-3-nitrocatechol); Comamonas sp. [Ju 2006]
- 2,4-dinitrotoluene + NADH + O2 -> ? (high activity); Diaphorobacter sp. JS3050 [Gao 2021]
- 2,6-dinitrotoluene + NADH + O2 -> 3-methyl-4-nitrocatechol + nitrite + NAD+; Comamonas sp. [Ju 2006]
- 2,6-dinitrotoluene + NADH + O2 -> 3-methyl-4-nitrocatechol + nitrite + NAD+ (no substrate for wild-type, but substrate of mutant F350T); Ralstonia sp., Ralstonia sp. U2 [Keenan 2005]
- 2,6-dinitrotoluene + NADH + O2 -> 3-methyl-4-nitrocatechol + nitrite + NAD+ (product: 84% of the activity with 3-nitrotoluene); Diaphorobacter sp. DS2 [Singh 2014]
- 2,6-dinitrotoluene + NADH + O2 -> ?; Diaphorobacter sp. JS3050 [Gao 2021]
- 2-amino-4,6-dinitrotoluene + NADH + O2 -> 3-amino-4-methyl-5-nitrocatechol + nitrite + NAD+ (no substrate for wild-type, but substrate of mutant F350T; product: plus 2-amino-4,6-dinitrobenzyl alcohol); Ralstonia sp., Ralstonia sp. U2 [Keenan 2005]
- 2-chloronitrobenzene + NADH + O2 -> 3-chlorocatechol + nitrite + NAD+; Pseudomonas stutzeri ZWLR2-1, Rhodococcus sp. ZWL3NT [Liu 2011, Gao 2020]
- 2-chloronitrobenzene + NADH + O2 -> 3-chlorocatechol + nitrite + NAD+ (product: 80% of the activity with 3-nitrotoluene); Diaphorobacter sp. DS2 [Singh 2014]
- 2-chloronitrobenzene + NADH + O2 -> ?; Diaphorobacter sp. JS3050 [Gao 2021]
- 2-dichloronitrobenzene + NADH + O2 -> ? + nitrite + NAD+ (low activity); Diaphorobacter sp. JS3051 [Li 2021]
- 2-nitrotoluene + NADH + O2 -> 3-methylcatechol + 2-nitrobenzyl alcohol + nitrite + NAD+; Rhodococcus sp. ZWL3NT [Gao 2020]
- 2-nitrotoluene + NADH + O2 -> 3-methylcatechol + nitrite + NAD+; Acidovorax sp., Acidovorax sp. JS42 [Parales 2005, Mahan 2015]
- 2-nitrotoluene + NADH + O2 -> 3-methylcatechol + nitrite + NAD+ (product: 55% yield, plus 45% 2-nitrobenzyl alcohol. 59% of the activity with ntrobenzene); Comamonas sp. [Lessner 2002]
- 2-nitrotoluene + NADH + O2 -> 3-methylcatechol + nitrite + NAD+ (product: 71% of the activity with 3-nitrotoluene. Products are 91% 3-methylcatechol, 9% 3-nitrobenzyl alcohol); Diaphorobacter sp. DS2 [Singh 2014]
- 2-nitrotoluene + NADH + O2 -> 3-methylcatechol + nitrite + NAD+ (product: formation of 10 nmol 3-methylcatechol per mg protein plus 1.06 nmol 2-nitrobenzyl alcohol); Pseudomonas sp. [Parales 1998]
- 2-nitrotoluene + NADH + O2 -> 4-methylcatechol + nitrite + NAD+ (product: 100% yield. 221% of the activity with ntrobenzene); Comamonas sp. [Lessner 2002]
- 2-nitrotoluene + NADH + O2 -> ?; Diaphorobacter sp. JS3050 [Gao 2021]
- 2-nitrotoluene + NADH + O2 -> ? + nitrite + NAD+ (low activity); Diaphorobacter sp. JS3051 [Li 2021]
- 3,4-dichloronitrobenzene + NADH + O2 -> 4,5-dichlorocatechol + nitrite + NAD+; Diaphorobacter sp. JS3050 [Gao 2021]
- 3,4-dichloronitrobenzene + NADH + O2 -> ? + nitrite + NAD+ (low activity); Diaphorobacter sp. JS3051 [Li 2021]
- 3-chloronitrobenzene + NADH + O2 -> 3-chlorocatechol + nitrite + NAD+; Rhodococcus sp. ZWL3NT [Gao 2020]
- 3-chloronitrobenzene + NADH + O2 -> ?; Diaphorobacter sp. JS3050 [Gao 2021]
- 3-chloronitrobenzene + NADH + O2 -> ? + nitrite + NAD+ (second highest activity); Diaphorobacter sp. JS3051 [Li 2021]
- 3-nitrotoluene + NADH + O2 -> 3-methylcatechol + 4-methylcatechol + nitrite + NAD+ (product: products are 54% 3-methylcatechol, 39% 4-methylcatechol, 7% 3-nitrobenzyl alcohol); Diaphorobacter sp. DS2 [Singh 2014]
- 3-nitrotoluene + NADH + O2 -> 3-methylcatechol + nitrite + NAD+; Rhodococcus sp. ZWL3NT [Gao 2020]
- 3-nitrotoluene + NADH + O2 -> 3-methylcatechol + nitrite + NAD+ (product: products are 72% 3-methylcatechol, 25% 4-methylcatechol and 4% 3-nitrobenzyl alcohol); Acidovorax sp., Acidovorax sp. JS42 [Mahan 2015]
- 3-nitrotoluene + NADH + O2 -> 4-methylcatechol + nitrite + NAD+ (product: formation of 0.06 nmol 4-methylcatechol per mg protein plus 0.03 nmol 3-nitrobenzyl alcohol); Pseudomonas sp. [Parales 1998]
- 3-nitrotoluene + NADH + O2 -> 4-methylcatechol + nitrite + NAD+ (product: sole product); Acidovorax sp., Acidovorax sp. JS42 [Mahan 2015]
- 3-nitrotoluene + NADH + O2 -> ?; Diaphorobacter sp. JS3050 [Gao 2021]
- 3-nitrotoluene + NADH + O2 -> ? + nitrite + NAD+ (third highest activity); Diaphorobacter sp. JS3051 [Li 2021]
- 4-chloronitrobenzene + NADH + O2 -> ?; Diaphorobacter sp. JS3050 [Gao 2021]
- 4-nitrotoluene + NADH + O2 -> 4-methylcatechol + nitrite + NAD+; Acidovorax sp., Acidovorax sp. JS42 [Mahan 2015]
- 4-nitrotoluene + NADH + O2 -> 4-methylcatechol + nitrite + NAD+ (product: 85% yield, plus 15% 4-nitrobenzyl alcohol. 42% of the activity with ntrobenzene); Comamonas sp. [Lessner 2002]
- 4-nitrotoluene + NADH + O2 -> ?; Diaphorobacter sp. JS3050 [Gao 2021]
- naphthalene + NADH + O2 -> 1,2-dihydronaphthalene cis-1,2-diol + NAD+ (product: 100% yield. 59% of the activity with ntrobenzene); Comamonas sp. [Lessner 2002]
- naphthalene + NADH + O2 -> ? + nitrite + NAD+; Acidovorax sp., Acidovorax sp. JS42 [Parales 2005]
- naphthalene + NADH + O2 -> cis-1,2-dihydroxy-1,2-dihydronaphthalene + NAD+ (product: about 60% (-)-cis-1,2-dihydroxy-1,2-dihydronaphthalene); Comamonas sp. [Ju 2006]
- naphthalene + O2 -> cis-1,2-dihydroxy-1,2-dihydronaphthalene (product: formation of 0.75 nmol 3-methylcatechol per mg protein); Pseudomonas sp. [Parales 1998]
- nitrobenzene + NADH + O2 -> catechol + nitrite + NAD+; Comamonas sp., Acidovorax sp., Rhodococcus sp. ZWL3NT, Diaphorobacter sp. JS3050 [Ju 2006, Mahan 2015, Gao 2020, Gao 2021]
- nitrobenzene + NADH + O2 -> catechol + nitrite + NAD+ (product: 100% yield); Comamonas sp. [Lessner 2002]
- nitrobenzene + NADH + O2 -> catechol + nitrite + NAD+ (product: 78% of the activity with 3-nitrotoluene); Diaphorobacter sp. DS2 [Singh 2014]
- nitrobenzene + NADH + O2 -> catechol + nitrite + NAD+ (product: reaction of EC 1.14.12.23); Acidovorax sp. [Mahan 2015]

Cofactors:
- [2Fe-2S]-center (alpha subunit contains a Rieske [2Fe2S]-center); Comamonas sp. [Friemann 2005]
- [2Fe-2S]-center (presence of a Rieske [2Fe-2S] cluster in the oxygenase component); Acidovorax sp. [Parales 2005]
- NADH; Rhodococcus sp. ZWL3NT, Diaphorobacter sp. JS3050, Diaphorobacter sp. JS3051 [Gao 2020, Gao 2021, Li 2021]
- NADH (0.5 mol of NADH is required to reduce each alphabeta heterodimer of oxygenase); Acidovorax sp. [Parales 2005]

Metals and ions:
- Iron (active site of alpha subunit contains a mononuclear iron atom); Comamonas sp. [Friemann 2005]

KM:
- 0.0012 mM for 2-nitrotoluene (mutant A405G, pH 6.8, 30°C); Acidovorax sp. [Mahan 2015]
- 0.003 mM for 2-nitrotoluene (mutant I204V, pH 6.8, 30°C); Acidovorax sp. [Mahan 2015]
- 0.0038 mM for 2-nitrotoluene (wild-type, pH 6.8, 30°C); Acidovorax sp. [Mahan 2015]
- 0.0039 mM for 3-nitrotoluene (mutant I204V, pH 6.8, 30°C); Acidovorax sp. [Mahan 2015]
- 0.0042 mM for 3-nitrotoluene (pH 6.8, 30°C); Acidovorax sp. [Mahan 2015]
- 0.0045 mM for nitrobenzene (pH 6.8, 30°C); Acidovorax sp. [Mahan 2015]
- 0.0047 mM for nitrobenzene (wild-type, pH 6.8, 30°C); Acidovorax sp. [Mahan 2015]
- 0.0048 mM for nitrobenzene (mutant I204V, pH 6.8, 30°C); Acidovorax sp. [Mahan 2015]
- 0.0054 mM for 3-nitrotoluene (mutant I204T, pH 6.8, 30°C); Acidovorax sp. [Mahan 2015]
- 0.0057 mM for 2-nitrotoluene (mutant I204T, pH 6.8, 30°C); Acidovorax sp. [Mahan 2015]
- 0.0062 mM for nitrobenzene (mutant A405G, pH 6.8, 30°C); Acidovorax sp. [Mahan 2015]
- 0.0077 mM for nitrobenzene (wild-type, pH 7.3, 30°C); Comamonas sp. [Ju 2006]
- 0.0078 mM for 3-nitrotoluene (mutant A405G, pH 6.8, 30°C); Acidovorax sp. [Mahan 2015]
- 0.0092 mM for 3-nitrotoluene (mutant I204A, pH 6.8, 30°C); Acidovorax sp. [Mahan 2015]
- 0.0099 mM for nitrobenzene (mutant I204T, pH 6.8, 30°C); Acidovorax sp. [Mahan 2015]
- 0.012 mM for 2,6-dinitrotoluene (mutant F293H, pH 7.3, 30°C); Comamonas sp. [Ju 2006]
- 0.0137 mM for 2-nitrotoluene (pH 6.8, 30°C); Acidovorax sp. [Mahan 2015]
- 0.019 mM for 2-nitrotoluene (mutant I204A, pH 6.8, 30°C); Acidovorax sp. [Mahan 2015]
- 0.02 mM for 2-nitrotoluene (pH 6.8, 30°C); Acidovorax sp. [Parales 2005]
- 0.0239 mM for nitrobenzene (mutant F293H, pH 7.3, 30°C); Comamonas sp. [Ju 2006]
- 0.04 mM for 3-nitrotoluene (wild-type, pH 6.8, 30°C); Acidovorax sp. [Mahan 2015]
- 0.047 mM for nitrobenzene (mutant I204A, pH 6.8, 30°C); Acidovorax sp. [Mahan 2015]
- 0.0607 mM for nitrobenzene (mutant F293Q, pH 7.3, 30°C); Comamonas sp. [Ju 2006]
- 0.121 mM for Naphthalene (pH 6.8, 30°C); Acidovorax sp. [Parales 2005]
- 0.159 mM for nitrobenzene (mutant I350T, pH 7.3, 30°C); Comamonas sp. [Ju 2006]
- 0.288 mM for 2,6-dinitrotoluene (mutant F293I, pH 7.3, 30°C); Comamonas sp. [Ju 2006]
- 0.717 mM for 2,6-dinitrotoluene (mutant F293Q, pH 7.3, 30°C); Comamonas sp. [Ju 2006]
- 0.808 mM for 2,6-dinitrotoluene (mutant N258V, pH 7.3, 30°C); Comamonas sp. [Ju 2006]
- 0.851 mM for 2,6-dinitrotoluene (wild-type, pH 7.3, 30°C); Comamonas sp. [Ju 2006]
- 1.78 mM for nitrobenzene (mutant N258V, pH 7.3, 30°C); Comamonas sp. [Ju 2006]

kcat:
- 0.12 s-1 for 2-nitrotoluene (mutant I204A, pH 6.8, 30°C); Acidovorax sp. [Mahan 2015]
- 0.13 s-1 for 3-nitrotoluene (mutant A405G, pH 6.8, 30°C); Acidovorax sp. [Mahan 2015]
- 0.15 s-1 for 3-nitrotoluene (wild-type, pH 6.8, 30°C); Acidovorax sp. [Mahan 2015]
- 0.16 s-1 for 2-nitrotoluene (pH 6.8, 30°C); Acidovorax sp. [Mahan 2015]
- 0.19 s-1 for 2-nitrotoluene (mutant A405G, pH 6.8, 30°C); Acidovorax sp. [Mahan 2015]
- 0.19 s-1 for nitrobenzene (mutant I204A, pH 6.8, 30°C); Acidovorax sp. [Mahan 2015]
- 0.21 s-1 for 2-nitrotoluene (mutant I204T, pH 6.8, 30°C); Acidovorax sp. [Mahan 2015]
- 0.21 s-1 for 3-nitrotoluene (mutant I204T, pH 6.8, 30°C); Acidovorax sp. [Mahan 2015]
- 0.22 s-1 for nitrobenzene (mutant I204T, pH 6.8, 30°C); Acidovorax sp. [Mahan 2015]
- 0.23 s-1 for nitrobenzene (mutant A405G, pH 6.8, 30°C); Acidovorax sp. [Mahan 2015]
- 0.25 s-1 for 2-nitrotoluene (mutant I204V, pH 6.8, 30°C); Acidovorax sp. [Mahan 2015]
- 0.25 s-1 for nitrobenzene (mutant I204V, pH 6.8, 30°C); Acidovorax sp. [Mahan 2015]
- 0.26 s-1 for 3-nitrotoluene (mutant I204V, pH 6.8, 30°C); Acidovorax sp. [Mahan 2015]
- 0.27 s-1 for 3-nitrotoluene (mutant I204A, pH 6.8, 30°C); Acidovorax sp. [Mahan 2015]
- 0.27 s-1 for 3-nitrotoluene (pH 6.8, 30°C); Acidovorax sp. [Mahan 2015]
- 0.27 s-1 for nitrobenzene (wild-type, pH 6.8, 30°C); Acidovorax sp. [Mahan 2015]
- 0.3 s-1 for nitrobenzene (pH 6.8, 30°C); Acidovorax sp. [Mahan 2015]
- 0.34 s-1 for 2-nitrotoluene (wild-type, pH 6.8, 30°C); Acidovorax sp. [Mahan 2015]
- 2.3 s-1 for 2-nitrotoluene (pH 6.8, 30°C); Acidovorax sp. [Parales 2005]
- 2.4 s-1 for Naphthalene (pH 6.8, 30°C); Acidovorax sp. [Parales 2005]

kcat/KM:
- 12 mM-1 s-1 for 2-nitrotoluene (pH 6.8, 30°C); Acidovorax sp. [Mahan 2015]
- 160 mM-1 s-1 for 2-nitrotoluene (mutant A405G, pH 6.8, 30°C); Acidovorax sp. [Mahan 2015]
- 17 mM-1 s-1 for 3-nitrotoluene (mutant A405G, pH 6.8, 30°C); Acidovorax sp. [Mahan 2015]
- 22 mM-1 s-1 for nitrobenzene (mutant I204T, pH 6.8, 30°C); Acidovorax sp. [Mahan 2015]
- 29 mM-1 s-1 for 3-nitrotoluene (mutant I204A, pH 6.8, 30°C); Acidovorax sp. [Mahan 2015]
- 3.7 mM-1 s-1 for 3-nitrotoluene (wild-type, pH 6.8, 30°C); Acidovorax sp. [Mahan 2015]
- 37 mM-1 s-1 for 2-nitrotoluene (mutant I204T, pH 6.8, 30°C); Acidovorax sp. [Mahan 2015]
- 37 mM-1 s-1 for nitrobenzene (mutant A405G, pH 6.8, 30°C); Acidovorax sp. [Mahan 2015]
- 39 mM-1 s-1 for 3-nitrotoluene (mutant I204T, pH 6.8, 30°C); Acidovorax sp. [Mahan 2015]
- 4 mM-1 s-1 for nitrobenzene (mutant I204A, pH 6.8, 30°C); Acidovorax sp. [Mahan 2015]
- 53 mM-1 s-1 for nitrobenzene (mutant I204V, pH 6.8, 30°C); Acidovorax sp. [Mahan 2015]
- 58 mM-1 s-1 for nitrobenzene (wild-type, pH 6.8, 30°C); Acidovorax sp. [Mahan 2015]
- 6.5 mM-1 s-1 for 2-nitrotoluene (mutant I204A, pH 6.8, 30°C); Acidovorax sp. [Mahan 2015]
- 65 mM-1 s-1 for 3-nitrotoluene (pH 6.8, 30°C); Acidovorax sp. [Mahan 2015]
- 67 mM-1 s-1 for nitrobenzene (pH 6.8, 30°C); Acidovorax sp. [Mahan 2015]
- 68 mM-1 s-1 for 3-nitrotoluene (mutant I204V, pH 6.8, 30°C); Acidovorax sp. [Mahan 2015]
- 83 mM-1 s-1 for 2-nitrotoluene (mutant I204V, pH 6.8, 30°C); Acidovorax sp. [Mahan 2015]
- 90 mM-1 s-1 for 2-nitrotoluene (wild-type, pH 6.8, 30°C); Acidovorax sp. [Mahan 2015]

Function:
- physiological function (Acidovorax sp. strain JS42 uses 2-nitrotoluene as a sole source of carbon and energy. The first enzyme of the degradation pathway, 2-nitrotoluene 2,3-dioxygenase, adds both atoms of molecular oxygen to 2-nitrotoluene, forming nitrite and 3-methylcatechol); Acidovorax sp. [Mahan 2015]
- physiological function (Escherichia coli cells expressing dioxygenase genes cnbAaAbAcAd convert 2-chloronitrobenzene to 3-chlorocatechol with concomitant nitrite release. The cnbCDEF gene cluster, homologous to a 3-chlorocatechol degradation cluster in Sphingomonas sp. strain TFD44, probably contains all of the genes necessary for the conversion of 3-chlorocatechol to 3-oxoadipate); Pseudomonas stutzeri ZWLR2-1 [Liu 2011]

Variants:
- construction of hybrid dioxygenases with the genes encoding 2-nitrotoluene 2,3-dioxygenase from Pseudomonas sp. strain JS42 and 2,4-dinitrotoluene dioxygenase from Burkholderia sp. strain DNT. The C-terminal region of the large subunit of the oxygenase component is responsible for the enzyme specificity differences observed between 2-nitrotoluene 2,3-dioxygenase and 2,4-dinitrotoluene dioxygenase; Pseudomonas sp. [Parales 1998]
- individual expression of each subunit and separate purification. The active recombinant enzyme can be reconstituted in vitro by mixing all three purified subunits; Diaphorobacter sp. DS2 [Singh 2014]
- A405G (synthesizes 17% 3-methylcatechol, 83% 4-methylcatechol from substrate 3-nitrotoluene); Acidovorax sp. [Mahan 2015]
- E204I (the mutation causes a shift in preference from meta- to ortho-substituted substrates, such as 2-chloronitrobenzene, 2-nitrotoluene, and 2,3-dichloronitrobenzene. Unexpectedly, 2,3-dichloronitrobenzene is still a primary substrate of the variant); Diaphorobacter sp. JS3051 [Li 2021]
- F293H (mutation in alpha-subunit of oxygenase, residue is important for determining regiospecificity with nitroarene substrates and enantiospecificity with naphthalene); Comamonas sp. [Ju 2006]
- F293I (mutation in alpha-subunit of oxygenase, residue is important for determining regiospecificity with nitroarene substrates and enantiospecificity with naphthalene); Comamonas sp. [Ju 2006]
- F293Q (mutation in alpha-subunit of oxygenase, residue is important for determining regiospecificity with nitroarene substrates and enantiospecificity with naphthalene. Mutant is 2.5 times faster than wild-type at oxidizing 2,6-dinitrotoluene while retaining a similar Km for the substrate); Comamonas sp. [Ju 2006]
- F350T (contrary to wild-type, mutant produces 3-methyl-4-nitrocatechol from 2,6-dinitrotoluene and 3-amino-4-methyl-5-nitrocatechol and 2-amino-4,6-dinitrobenzyl alcohol from 2-amino-4,6-dinitrotoluene, and mutant releases nitrite from 2,3-dinitrotoluene sixfold faster than wild-type); Ralstonia sp. [Keenan 2005]
- F350T/G407S (double mutant increases the rate of oxidation of 2,3-dinitrotoluene, 2,6-dinitrotoluene , and 2-amino-4,6-dinitrotoluene threefold relative to variant F350T); Ralstonia sp. [Keenan 2005]
- G50S/L225R/A269T (mutant displays increased rate of 4-amino-2-nitrotoluene oxidation and additionally produces oxidation product 4-amino-2-nitrocresol (enhanced 11fold relative to wild-type) as well as 4-amino-2-nitrobenzyl alcohol); Ralstonia sp. [Keenan 2005]
- I204A (synthesizes 2% 3-methylcatechol, 97% 4-methylcatechol and 1% 3-nitrobenzyl alcohol from substrate 3-nitrotoluene); Acidovorax sp. [Mahan 2015]
- I204T (synthesizes 5% 3-methylcatechol, 93% 4-methylcatechol and 2% 3-nitrobenzyl alcohol from substrate 3-nitrotoluene); Acidovorax sp. [Mahan 2015]
- I204V (synthesizes 13% 3-methylcatechol, 83% 4-methylcatechol and 5% 3-nitrobenzyl alcohol from substrate 3-nitrotoluene); Acidovorax sp. [Mahan 2015]
- I350F (mutation in alpha-subunit of oxygenase, residue is important for determining regiospecificity with nitroarene substrates and enantiospecificity with naphthalene. Most mononitrotoluene oxidation products formed by the N258V mutant are nitrobenzyl alcohols rather than catechols); Comamonas sp. [Ju 2006]
- I350T (mutation in alpha-subunit of oxygenase, residue is important for determining regiospecificity with nitroarene substrates and enantiospecificity with naphthalene); Comamonas sp. [Ju 2006]
- L225R (12fold faster generation of 4-amino-2-nitrocresol and production of 4-amino-2-nitrobenzyl alcohol from 4-amino-2-nitrotoluene as well as 24fold faster generation of nitrite and 15fold faster generation of 2,3-dinitrobenzyl alcohol from 2,3-dinitrotoluene); Ralstonia sp. [Keenan 2005]
- N258V (mutation in alpha-subunit of oxygenase, residue is important for determining regiospecificity with nitroarene substrates and enantiospecificity with naphthalene. Up to 99% of the mononitrotoluene oxidation products formed by the N258V mutant are nitrobenzyl alcohols rather than catechols); Comamonas sp. [Ju 2006]

Subunits:
- hexamer (3 * 50400, alpha-subunit, 3 * 25500, beta-subunit, SDS-PAGE of oxygenase component); Acidovorax sp. [Parales 2005]
- hexamer (3 * 51200, alpha-subunit, 3 * 25300, beta-subunit, SDS-PAGE of oxygenase component); Acidovorax sp. [Parales 2005]

Molecular weight:
- 210000 Da (gel filtration, oxygenase component); Acidovorax sp. [Parales 2005]
- 215900 Da (dynamic light scattering, oxygenase component); Acidovorax sp. [Parales 2005]
- 216000 Da (gel filtration, oxygenase component); Acidovorax sp. [Parales 2005]
- 25300 Da (3 * 51200, alpha-subunit, 3 * 25300, beta-subunit, SDS-PAGE of oxygenase component); Acidovorax sp. [Parales 2005]
- 25500 Da (3 * 50400, alpha-subunit, 3 * 25500, beta-subunit, SDS-PAGE of oxygenase component); Acidovorax sp. [Parales 2005]
- 50400 Da (3 * 50400, alpha-subunit, 3 * 25500, beta-subunit, SDS-PAGE of oxygenase component); Acidovorax sp. [Parales 2005]
- 51200 Da (3 * 51200, alpha-subunit, 3 * 25300, beta-subunit, SDS-PAGE of oxygenase component); Acidovorax sp. [Parales 2005]

Crystal structure:
- native enzyme and in complex with nitrobenzene and 3-nitrotoluene, to 1.2 A, 1.55 A and 1.5 A resolution, respectively. Enzyme shows a mushroom-shaped alpha3beta3 hexamer. The catalytic subunit contains a Rieske iron-sulfur center and an active-site mononuclear iron atom. The substrate pocket contains an asparagine residue that forms a hydrogen bond to the nitro-group of the substrate, and orients the substrate in relation to the active-site mononuclear iron atom; Comamonas sp. [Friemann 2005]
- oxygenase component, to 1.2 A resolution, hexagonal space group P63 with cell dimensions a = b = 121.6 A and c = 84.4 A; Acidovorax sp. [Parales 2005]

Cloning:
- expressed in Escherichia coli BL21(DE3) cells; Diaphorobacter sp. JS3051 [Li 2021]
- expressed in Escherichia coli DH5alpha cells; Diaphorobacter sp. JS3050 [Gao 2021]
- expressed in Rhodococcus imtechensis strain RKJ300; Rhodococcus sp. ZWL3NT [Gao 2020]
- expression in Escherichia coli; Diaphorobacter sp. DS2 [Singh 2014]

Names used:
- 2,3-dichloronitrobenzene dioxygenase; Diaphorobacter sp. JS3051 [Li 2021]
- 2-chloronitrobenzene dioxygenase; Pseudomonas stutzeri ZWLR2-1 [Liu 2011]
- 23DCNB dioxygenase; Diaphorobacter sp. JS3051 [Li 2021]
- 23DCNBDO; Diaphorobacter sp. JS3051 [Li 2021]
- 2NTDO; Pseudomonas sp. [Parales 1998]
- 3NT dioxygenase; Rhodococcus sp. ZWL3NT [Gao 2020]
- BndA1; Rhodococcus sp. ZWL3NT [Gao 2020]
- bndA1A2A3A4; Rhodococcus sp. ZWL3NT [Gao 2020]
- Bph-like nitroarene dioxygenase; Rhodococcus sp. ZWL3NT [Gao 2020]
- cnbAa; Pseudomonas stutzeri ZWLR2-1 [Liu 2011]
- cnbAb; Pseudomonas stutzeri ZWLR2-1 [Liu 2011]
- cnbAc; Pseudomonas stutzeri ZWLR2-1 [Liu 2011]
- cnbAd; Pseudomonas stutzeri ZWLR2-1 [Liu 2011]
- DcbAaAbAcAd; Diaphorobacter sp. JS3051 [Li 2021]
- DcnAaAbAcAd; Diaphorobacter sp. JS3050 [Gao 2021]
- MntAa; Diaphorobacter sp. DS2 [Singh 2014]
- MntAb; Diaphorobacter sp. DS2 [Singh 2014]
- MntAc; Diaphorobacter sp. DS2 [Singh 2014]
- MntAd; Diaphorobacter sp. DS2 [Singh 2014]
- naphthalene dioxygenase; Ralstonia sp. [Keenan 2005]
- nbzAa; Comamonas sp. [Lessner 2002]
- nbzAb; Comamonas sp. [Lessner 2002]
- nbzAc; Comamonas sp. [Lessner 2002, Ju 2006]
- nbzAd; Comamonas sp. [Lessner 2002]

References:
[Lessner 2002] Lessner, D.; Johnson, G.; Parales, R.; Spain, J.; Gibson, D. Molecular characterization and substrate specificity of nitrobenzene dioxygenase from Comamonas sp. strain JS765 (2002), Appl. Environ. Microbiol., 68, 634-641.
[Parales 2005] Parales, R.; Huang, R.; Yu, C.; Parales, J.; Lee, F.; Lessner, D.; Ivkovic-Jensen, M.; Liu, W.; Friemann, R.; Ramaswamy, S.; Gibson, D. Purification, characterization, and crystallization of the components of the nitrobenzene and 2-nitrotoluene dioxygenase enzyme systems (2005), Appl. Environ. Microbiol., 71, 3806-3814.
[Ju 2006] Ju, K.S.; Parales, R.E. Control of substrate specificity by active-site residues in nitrobenzene dioxygenase (2006), Appl. Environ. Microbiol., 72, 1817-1824.
[Liu 2011] Liu, H.; Wang, S.J.; Zhang, J.J.; Dai, H.; Tang, H.; Zhou, N.Y. Patchwork assembly of nag-like nitroarene dioxygenase genes and the 3-chlorocatechol degradation cluster for evolution of the 2-chloronitrobenzene catabolism pathway in Pseudomonas stutzeri ZWLR2-1 (2011), Appl. Environ. Microbiol., 77, 4547-4552.
[Mahan 2015] Mahan, K.M.; Penrod, J.T.; Ju, K.S.; Al Kass, N.; Tan, W.A.; Truong, R.; Parales, J.V.; Parales, R.E. Selection for growth on 3-nitrotoluene by 2-nitrotoluene-utilizing Acidovorax sp. strain JS42 identifies nitroarene dioxygenases with altered specificities (2015), Appl. Environ. Microbiol., 81, 309-319.
[Singh 2014] Singh, D.; Kumari, A.; Ramaswamy, S.; Ramanathan, G. Expression, purification and substrate specificities of 3-nitrotoluene dioxygenase from Diaphorobacter sp. strain DS2 (2014), Biochem. Biophys. Res. Commun., 445, 36-42.
[Parales 1998] Parales, J.; Parales, R.; Resnick, S.; Gibson, D. Enzyme specificity of 2-nitrotoluene 2,3-dioxygenase from Pseudomonas sp. strain JS42 is determined by the C-terminal region of the alpha-subunit of the oxygenase component (1998), J. Bacteriol., 180, 1194-1199.
[Keenan 2005] Keenan, B.G.; Leungsakul, T.; Smets, B.F.; Mori, M.A.; Henderson, D.E.; Wood, T.K. Protein engineering of the archetypal nitroarene dioxygenase of Ralstonia sp. strain U2 for activity on aminonitrotoluenes and dinitrotoluenes through alpha-subunit residues leucine 225, phenylalanine 350, and glycine 407 (2005), J. Bacteriol., 187, 3302-3310.
[Friemann 2005] Friemann, R.; Ivkovic-Jensen, M.M.; Lessner, D.J.; Yu, C.L.; Gibson, D.T.; Parales, R.E.; Eklund, H.; Ramaswamy, S. Structural insight into the dioxygenation of nitroarene compounds: the crystal structure of nitrobenzene dioxygenase (2005), J. Mol. Biol., 348, 1139-1151.
[Gao 2020] Gao, Y.Z.; Liu, X.Y.; Liu, H.; Guo, Y.; Zhou, N.Y. A Bph-like nitroarene dioxygenase catalyzes the conversion of 3-nitrotoluene to 3-methylcatechol by Rhodococcus sp. strain ZWL3NT (2020), Appl. Environ. Microbiol., 86, e02517-19.
[Gao 2021] Gao, Y.Z.; Palatucci, M.L.; Waidner, L.A.; Li, T.; Guo, Y.; Spain, J.C.; Zhou, N.Y. A Nag-like dioxygenase initiates 3,4-dichloronitrobenzene degradation via 4,5-dichlorocatechol in Diaphorobacter sp. strain JS3050 (2021), Environ. Microbiol., 23, 1053-1065.
[Li 2021] Li, T.; Gao, Y.Z.; Xu, J.; Zhang, S.T.; Guo, Y.; Spain, J.C.; Zhou, N.Y. A Recently assembled degradation pathway for 2,3-dichloronitrobenzene in Diaphorobacter sp. Strain JS3051 (2021), mBio, 12, e0223121.